MNXR107973: polyvinyl-alcohol:oxygen oxidoreductase

Reaction: H2O2 + Oxidized polyvinyl alcohol = Polyvinyl alcohol + O2
Not balanced or not checked.
EC numbers: 1.1.3.30 (polyvinyl-alcohol oxidase)

The same reaction in each source database:
- KEGG R03135 (polyvinyl-alcohol:oxygen oxidoreductase): Polyvinyl alcohol + Oxygen <=> Oxidized polyvinyl alcohol + Hydrogen peroxide
